metconazole
Gallus gallus, Comparative Toxicogenomics Database, MeSH C000627121

Interactions in context:
- metconazole inhibits the reaction [[6-fluorotestosterone co-treated with Norgestrel] binds to and results in increased activity of AR protein] (PMID 33049310)
- metconazole binds to and results in increased activity of ESR1 protein (PMID 33049310)
